Reaction class: C6a-C6a:*-C6a:O6a+O6a-O6a+O6a
KEGG reaction class RC00321 (atom-type changes at the reaction centre, the different atoms and the matched atoms)

## Substrate-product pairs
Formate / Oxalate

## Reactions
Oxalate <=> Formate + CO2 (R00522)

## Pathways
Glyoxylate and dicarboxylate metabolism (rn00630)
Metabolic pathways (rn01100)

## Orthologs
oxalate decarboxylase [EC:4.1.1.2] (K01569)
